Pathway figure: EnrichNet: network-based gene set enrichment analysis
Paper: EnrichNet: network-based gene set enrichment analysis. Enrico Glaab, et al. Bioinformatics. 2012 Sep 15;28(18):i451-i457. PMC3436816, F2
Candidate Homo sapiens genes, from OCR of the figure and alias matching: IL20, IL22RA2, FLT1, PPP2CB, IL22, PPP2CA, AHR, EGFR, GLI1, SCRIB, CDH1, CR2, NF2, APC, BCR, PTEN, RB1, TPR, OSM, RET, TSC1, MSH6, LRRK2, MYO1A, MINPP1

Caption: Protein–protein interaction sub-networks (largest connected components) for target and reference set pairs with small overlap, predicted to be functionally associated by EnrichNet: (a) gastric cancer mutated genes (blue) and genes/proteins from the BioCarta pathway ‘Role of Erk5 in Neuronal Survival’ (magenta, the shared genes are shown in green); (b) bladder cancer mutated genes (blue) and genes/proteins from Gene Ontology term ‘Tyrosine phosphorylation of Stat3’ (GO:0042503, magenta; the only shared gene NF2 is shown in green). An over-representation analysis approach would have missed these associations, since only few of the cancer mutated genes are members of the corresponding processes
